neoabietadienol (cpd25391) in ModelSEED biochemistry

formula C20H32O, charge 0, mass 288.0; SMILES CC(C)=C1C=C2CCC3[C@](C)(CO)CCC[C@]3(C)[C@H]2CC1; InChIKey MUBMRBNHMHINMF-UMQXSMKFSA-N

MetaCyc CPD-8709

Formed in:
- NADPH + O2 + H+ + Neoabietadiene => H2O + NADP + neoabietadienol (rxn24976, EC 1.14.13.-)
- NADPH + eicosanal => NADP + 9 H+ + neoabietadienol (rxn36153, EC 1.1.1.71)
- NADH + eicosanal => NAD + 9 H+ + neoabietadienol (rxn36154, EC 1.1.1.71)
- NADPH + H+ + Isopimaradienal => NADP + neoabietadienol (rxn36270, EC 1.1.1.71)
- NADH + H+ + Isopimaradienal => NAD + neoabietadienol (rxn36271, EC 1.1.1.71)
Consumed in:
- NADPH + O2 + H+ + neoabietadienol => H2O + NADP + neoabietadiene-diol (rxn24977, EC 1.14.13.-)
- NADP + neoabietadienol <=> NADPH + H+ + Abietal (rxn36238, EC 1.1.1.71)
- NAD + neoabietadienol <=> NADH + H+ + Abietal (rxn36239, EC 1.1.1.71)
- NADP + neoabietadienol <=> NADPH + H+ + levopimaradienal (rxn36256, EC 1.1.1.71)
- NAD + neoabietadienol <=> NADH + H+ + levopimaradienal (rxn36257, EC 1.1.1.71)
- NADP + neoabietadienol <=> NADPH + H+ + neoabietadienal (rxn36264, EC 1.1.1.71)
- NAD + neoabietadienol <=> NADH + H+ + neoabietadienal (rxn36265, EC 1.1.1.71)
- NADP + neoabietadienol <=> NADPH + H+ + Palustradienal (rxn36266, EC 1.1.1.71)
- NAD + neoabietadienol <=> NADH + H+ + Palustradienal (rxn36267, EC 1.1.1.71)
- NADP + neoabietadienol => NADPH + 3 H+ + dehydroabietadienal (rxn36268, EC 1.1.1.71)
- NAD + neoabietadienol => NADH + 3 H+ + dehydroabietadienal (rxn36269, EC 1.1.1.71)